Pathway: L-asparagine biosynthesis
Organism: Zea mays (Maize)

Class: Amino-acid biosynthesis

Sub-pathway: L-asparagine from L-aspartate (L-Gln route)
Step 1 of 1: Asparagine synthetase [glutamine-hydrolyzing], gene ASN1, UniProt P49094, EC 6.3.5.4
  L-aspartate + L-glutamine + ATP + H2O = L-asparagine + L-glutamate + AMP + diphosphate + H(+) [RHEA:12228]
  Function: Essential for nitrogen assimilation, distribution and remobilization within the plant via the phloem.
